# Thiopurine S-methyltransferase (gene TPMT, UniProt Q17QQ2, BMDBP00409)

Organism: Bos taurus
Type: enzyme
EC: 2.1.1.67
General function: Secondary metabolites biosynthesis, transport and catabolism

## Associated metabolites
S-Adenosylhomocysteine; S-Adenosylmethionine